MNXR158402: Gamma-Glutamyltransferase

Reaction: 5-L-Gamma-Glutamyl Amino Acid + leukotriene D4 = leukotriene C4
Not balanced or not checked.

The same reaction in each source database:
- BiGG HMR_1084 (Gamma-Glutamyltransferase): Leukotriene D4 ER + 5-L-Gamma-Glutamyl Amino Acid = H+ + Leukotriene C4 ER
